taar12h (ZFIN:ZDB-GENE-041014-54)
Organism: Danio rerio
Type: Gene Ontology causal activity model

Annotated activities:
- taar12h has 2-phenylethylamine receptor activity [direct assay: PMID 26519734]